SynGO synapse annotation of Itpr1
Organism: Rattus norvegicus
Type: Gene Ontology causal activity model
Rationale: IP3R1 was found in presynaptic ER of Purkinje cells by immunolabeling of rat cerebellar slices previously embedded in an agarose matrix. 14/3/2017 Pim - Authors use an antibody to "the IP3R" receptor produced in (Mignery et al., 1989, PMID:2554146). There are multiple IP3R genes known today (in mouse 3: Itpr1-3). The antibody was generated to aa 482-500 (llghpphmnvnpqqpa-some aa's missing) of clone pcd 6035 (traced back to accession AAA88319.1). This sequence was blasted against the mouse refseq database. This region does show no detectable sequence similarity with the with the mouse and rat Itpr2 and Itpr3 genes. Results BLAST search to "llghpphmnvnpqqpa": mus Itpr1: 3-11 mus Itpr2: NA mus Itpr3: NA rat Itpr2: 3-15 evalue rat Itpr2: 2.3 evalue rat Irpr3: NA - I approve annotation against rat Itpr1 using the featured antibody generated on mouse sequence.. Experimental description: Male Sprague-Dawley rats were used. However, other species were additionally used: bos taurus and chicken.
Gene products: Itpr1

Annotated activities:
1. activity of Itpr1 [electron microscopy, immunodetection assay: PMID 1311032]
   occurs in: membrane (part of smooth endoplasmic reticulum membrane (part of presynapse (part of GABA-ergic synapse))) [PMID 1311032]

2. activity of Itpr1 [electron microscopy, immunodetection assay: PMID 1311032]
   occurs in: membrane (part of smooth endoplasmic reticulum membrane (part of presynapse)) [PMID 1311032]